Ligand: Tax1bp3
Organism: Mus musculus
Protein name: Tax1-binding protein 3

Receptors in cell-cell communication lists:
Adgrb1 (Adhesion G protein-coupled receptor B1): listed by CellChatDB v2, OmniPath ligrecextra; ADGRB signalling; cell-cell contact; PMID 31462748
Adgrb2 (Adhesion G protein-coupled receptor B2): listed by CellChatDB v2, OmniPath ligrecextra; ADGRB signalling; cell-cell contact; PMID 31462748, 21787750